# (2E)-5-Methylhexa-2,4-dienoyl-CoA
KEGG compound C16468

Properties:
- Formula: C28H44N7O17P3S
- Exact mass: 875.1727
- Mol weight: 875.67

Reactions:
- 5-Methylhex-4-enoyl-CoA + FAD <=> (2E)-5-Methylhexa-2,4-dienoyl-CoA + FADH2 (R08092, EC 1.3.99.-)
- (2E)-5-Methylhexa-2,4-dienoyl-CoA + H2O <=> 3-Hydroxy-5-methylhex-4-enoyl-CoA (R08093, EC 4.2.1.17)

Pathways:
- Pinene, camphor and geraniol degradation (map00907)
- Microbial metabolism in diverse environments (map01120)

Cross-references:
- PubChem: 47205764
- ChEBI: 80511
- J-GLOBAL: J2.802.633A
